Nphp3 (MGI:MGI:1921275)
Organism: Mus musculus
Type: Gene Ontology causal activity model

Annotated activities:
- Nphp3 acts causally upstream of or within lipid metabolic process [PMID 1385849]
- Nphp3 acts causally upstream of or within extracellular matrix organization (occurs in metanephros) [PMID 7539536]
- Nphp3 acts causally upstream of or within kidney morphogenesis [PMID 29395339]
- Nphp3 acts causally upstream of or within non-motile cilium assembly (occurs in kidney medulla collecting duct epithelial cell) [PMID 22832925]
- Nphp3 acts causally upstream of or within establishment or maintenance of cell polarity (occurs in kidney medulla collecting duct epithelial cell) [PMID 22832925]
- Nphp3 acts causally upstream of or within positive regulation of protein binding [PMID 29395339]
- Nphp3 acts causally upstream of or within kidney development (occurs in metanephros) [PMID 24178445]
- Nphp3 has protein binding; input Unc119; occurs in metanephros [PMID 29395339]
- Nphp3 has protein binding; input Nek8; occurs in metanephros [PMID 29395339]
Other statements:
- Nphp3 (located in ciliary base (part of kidney epithelial cell)) [PMID 20169535]
- Nphp3 (located in ciliary inversin compartment (part of kidney epithelial cell)) [PMID 20169535]
- Nphp3 (located in ciliary inversin compartment (part of kidney epithelial cell; part of metanephros)) [PMID 29395339]
- PR:000044864 (located in cilium (part of kidney epithelial cell)) [PMID 22328406]